Automatic matches of the figure's words to Homo sapiens gene names (unchecked): ZFP90, TG, GAS7, GPX3, LACTB, ME1, LPL, C3AR1, TGFBR2

Caption: Disruption of metabolic pathways involved in fat pad mass trait in mouse models of the candidate genes. The nine mouse models are labeled as 1 to 9 in red. Each of the metabolic pathways previously identified to be different between fat and lean mouse is marked with the identifiers of the mouse models whose liver gene expression signatures are enriched for the specific pathway. The number of pathways that are over-represented in the liver gene expression signature of each mouse model is listed in parenthesis following the name of each mouse model.
Paper: Validation of Candidate Causal Genes for Abdominal Obesity Which Affect Shared Metabolic Pathways and Networks. Xia Yang, et al. Nat Genet. 2009 Apr;41(4):415-423. PMC2837947, F2
Pathway figure: Disruption of metabolic pathways involved in fat pad mass trait in mouse models of the candidate genes
